Curated chemical-gene interactions, Comparative Toxicogenomics Database
Organism: Cricetulus griseus

Interactions in context:
- the compound results in increased phosphorylation of and results in increased activity of MAPK1 protein (PMID 14622970)
- the compound results in increased phosphorylation of and results in increased activity of MAPK3 protein (PMID 14622970)

Compound: Vanadium (MeSH D014639)
